Organism: Toxoplasma gondii

Sub-pathway: chorismate from D-erythrose 4-phosphate and phosphoenolpyruvate
Step 7 of 7: Chorismate synthase, gene AROC, UniProt O02607, EC 1.5.1.38, 4.2.3.5
  5-O-(1-carboxyvinyl)-3-phosphoshikimate => chorismate + phosphate [RHEA:21020]
  FMN + NADPH + 2 H(+) => FMNH2 + NADP(+) [RHEA:21624] PMID:17662045
  Cofactors: FMNH2
  Function: Bifunctional chorismate synthase and flavin reductase (PubMed:17662045). Catalyzes the conversion of 5-enolpyruvylshikimate 3-phosphate (EPSP) to form chorismate (PubMed:17662045). Acts also as a flavin reductase (FR) able to generate reduced flavin mononucleotide in the presence of NADPH (PubMed:17662045).
  Evidence for the pathway: by similarity

Pathway: chorismate biosynthesis (metabolic intermediate biosynthesis) in Toxoplasma gondii.
